EPO signaling pathway
Source: NCI Pathway Interaction Database, through Pathway Commons. Organism: Homo sapiens.
Genes (54): ARFGAP1, BCL2, BCL2L1, BTK, CALM1, CALM2, CALM3, CBL, CHN2, CRKL, EPO, EPOR, GAB1, GRB2, HRAS, INPP5D, IRS2, JAK2, KRAS, LYN, MAPK14, MAPK8, NFATC2, NFKB1, NRAS, PIK3R1, PLCG1, PLCG2, PRKCA, PRKCB, PRKCD, PRKCE, PRKCG, PRKCH, PRKCQ, PRRT2, PTPN11, PTPN6, RAP1A, RAPGEF1, RASGRP1, RASGRP2, RRAS, SH2B3, SHC1, SOCS3, SOS1, STAT1, STAT5A, STAT5B, TEC, TRPC3, VAV2, XNDC1N
Small molecules (4): 1-phosphatidyl-1D-myo-inositol 3,4,5-trisphosphate; 1D-myo-inositol 1,4,5-trisphosphate; GTP; sphingosine 1-phosphate
These relations were computed from reaction records, so a cited paper may support only one of the underlying steps.

Relations between its molecules:
GTP affects MAPK14 [PMID 7592586, 7693711, 7839144, 7914033, 7997261, 8622669 and 35 more]; MAPK8 [PMID 7600581, 7600582, 7652575, 8805275, 8878481, 8910292 and 43 more].
sphingosine 1-phosphate affects MAPK14 [PMID 7592586, 7693711, 7839144, 7914033, 7997261, 8622669 and 17 more]; MAPK8 [PMID 7600581, 7600582, 7652575, 8805275, 8910292, 9108083 and 18 more].
CRKL changes the state of RAP1A [PMID 9560161, 10657627, 10753869, 11124936, 11278445, 11466412 and 9 more].
EPO changes the state of BTK [PMID 1374684, 1381348, 2466336, 2833705, 7543144, 7567982 and 132 more]; CRKL [PMID 11443118]; GAB1 [PMID 1374684, 1381348, 2466336, 2833705, 7543144, 7624799 and 117 more]; GRB2 [PMID 1374684, 1381348, 2466336, 2833705, 7543144, 7624799 and 138 more]; IRS2 [PMID 9334184, 12506011]; NFKB1 [PMID 17640567, 22013135]; PLCG1 [PMID 1374684, 1381348, 1656221, 2466336, 2833705, 7517665 and 144 more]; PTPN6 [PMID 7528577, 7542197, 7618087]; RAP1A [PMID 11124936]; SHC1 [PMID 1374684, 1381348, 2466336, 2833705, 7543144, 7624799 and 130 more]; SOS1 [PMID 1374684, 1381348, 2466336, 2833705, 7543144, 7624799 and 135 more]; STAT5A, STAT5B [PMID 7608147, 7744007, 8537396, 9057652, 9587401, 9657743 and 3 more]; TEC [PMID 1374684, 1381348, 2466336, 2833705, 7543144, 7624799 and 118 more]; VAV2 [PMID 1374684, 1381348, 2466336, 2833705, 7543144, 7624799 and 129 more].
EPOR changes the state of BTK [PMID 1374684, 1381348, 2466336, 2833705, 7543144, 7567982 and 132 more]; CRKL [PMID 11443118]; GAB1 [PMID 1374684, 1381348, 2466336, 2833705, 7543144, 7624799 and 117 more]; GRB2 [PMID 1374684, 1381348, 2466336, 2833705, 7543144, 7624799 and 138 more]; IRS2 [PMID 9334184, 12506011]; NFKB1; PLCG1 [PMID 1374684, 1381348, 1656221, 2466336, 2833705, 7517665 and 144 more]; PTPN6 [PMID 7528577, 7542197, 7618087]; RAP1A [PMID 11124936]; SHC1 [PMID 1374684, 1381348, 2466336, 2833705, 7543144, 7624799 and 130 more]; SOS1 [PMID 1374684, 1381348, 2466336, 2833705, 7543144, 7624799 and 135 more]; STAT5A, STAT5B [PMID 7608147, 7744007, 8537396, 9057652, 9587401, 9657743 and 3 more]; TEC [PMID 1374684, 1381348, 2466336, 2833705, 7543144, 7624799 and 118 more]; VAV2 [PMID 1374684, 1381348, 2466336, 2833705, 7543144, 7624799 and 129 more].
GAB1 changes the state of HRAS [PMID 1549362, 1652056, 2116237, 2121370, 2833817, 7637787 and 55 more].
GRB2 changes the state of HRAS [PMID 1371879, 1377053, 1379346, 1460037, 1532814, 1549362 and 247 more].
JAK2 changes the state of BTK [PMID 1374684, 1381348, 2466336, 2833705, 7543144, 7567982 and 132 more]; CRKL [PMID 11443118]; GAB1 [PMID 1374684, 1381348, 2466336, 2833705, 7543144, 7624799 and 117 more]; GRB2 [PMID 1374684, 1381348, 2466336, 2833705, 7543144, 7624799 and 145 more]; IRS2 [PMID 3301316, 7527025, 7535773, 7782332, 7876077, 8901609 and 7 more]; PLCG1 [PMID 1374684, 1381348, 1656221, 2466336, 2833705, 7517665 and 144 more]; PTPN6 [PMID 7528577, 7542197, 7618087]; RAP1A [PMID 11124936]; SHC1 [PMID 1374684, 1381348, 2466336, 2833705, 7543144, 7624799 and 131 more]; SOS1 [PMID 1374684, 1381348, 2466336, 2833705, 7543144, 7624799 and 135 more]; STAT1 [PMID 1281555, 7510216, 7512451, 7514165, 7521688, 7537214 and 187 more]; STAT5A [PMID 7521688, 7537213, 7608147, 7720707, 7744007, 8197455 and 182 more]; STAT5B [PMID 7521688, 7537213, 7608147, 7720707, 7744007, 8197455 and 51 more]; TEC [PMID 1374684, 1381348, 2466336, 2833705, 7543144, 7624799 and 118 more]; VAV2 [PMID 1374684, 1381348, 2466336, 2833705, 7543144, 7624799 and 129 more].
LYN changes the state of GRB2 [PMID 1374684, 1381348, 2466336, 2833705, 7518558, 7543144 and 152 more]; NFKB1; PLCG1 [PMID 1374684, 1381348, 1656221, 2466336, 2833705, 7517665 and 153 more]; SHC1 [PMID 1374684, 1381348, 2466336, 2833705, 7518558, 7543144 and 143 more]; SOS1 [PMID 1374684, 1381348, 2466336, 2833705, 7518558, 7543144 and 149 more]; STAT1 [PMID 7521688, 8537396, 8977235, 9226159, 9355737, 9864153 and 13 more]; STAT5A, STAT5B [PMID 7521688, 7608147, 7744007, 8537396, 8977235, 9057652 and 21 more]; VAV2 [PMID 1374684, 1381348, 2466336, 2833705, 7518558, 7543144 and 135 more].
PLCG1 changes the state of ARFGAP1 [PMID 1319997, 1708307, 2558572, 3144974, 8125934, 8316840 and 23 more]; CALM1, CALM2, CALM3 [PMID 1319997, 1708307, 2558572, 3144974, 8125934, 8316840 and 25 more]; CHN2 [PMID 1319997, 1708307, 2558572, 3144974, 8125934, 8316840 and 23 more]; HRAS [PMID 1319997, 1379346, 1708307, 2558572, 3144974, 7637786 and 53 more]; KRAS [PMID 1319997, 1708307, 2558572, 3144974, 8125934, 8316840 and 25 more]; NFATC2 [PMID 1319997, 1708307, 2558572, 3144974, 8125934, 8316840 and 23 more]; NRAS [PMID 1319997, 1379346, 1708307, 2558572, 3144974, 8125934 and 33 more]; PRKCA [PMID 1319997, 1333955, 1644792, 1708307, 2550068, 2558572 and 62 more]; PRKCB [PMID 1319997, 1333955, 1644792, 1708307, 2550068, 2558572 and 54 more]; PRKCD [PMID 1319997, 1333955, 1644792, 1708307, 2550068, 2558572 and 63 more]; PRKCE [PMID 1319997, 1333955, 1644792, 1708307, 2550068, 2558572 and 54 more]; PRKCG [PMID 1319997, 1333955, 1644792, 1708307, 2550068, 2558572 and 45 more]; PRKCH [PMID 1319997, 1333955, 1644792, 1708307, 2550068, 2558572 and 42 more]; PRKCQ [PMID 1319997, 1333955, 1644792, 1708307, 2550068, 2558572 and 56 more]; PRRT2 [PMID 1319997, 1708307, 2558572, 3144974, 8125934, 8316840 and 24 more]; RASGRP1 [PMID 1319997, 1333955, 1644792, 1708307, 2550068, 2558572 and 57 more]; RASGRP2 [PMID 1319997, 1333955, 1644792, 1708307, 2550068, 2558572 and 51 more]; RRAS [PMID 1319997, 1708307, 2558572, 3144974, 8125934, 8316840 and 31 more]; TRPC3 [PMID 1319997, 1333955, 1644792, 1708307, 2550068, 2558572 and 52 more].
PTPN6 changes the state of EPOR [PMID 7889566, 8343951, 14607831, 15705783]; EPO, SOCS3 [PMID 7889566, 8343951, 15705783]; JAK2 [PMID 7889566, 8343951, 8631301, 8943354, 9111009, 14525967 and 3 more].
RAPGEF1 changes the state of RAP1A [PMID 9560161, 10657627, 10753869, 10976102, 11114738, 11124936 and 21 more].
SH2B3 changes the state of EPO, EPOR, SOCS3 [PMID 7889566, 8343951, 15705783].
SHC1 changes the state of HRAS [PMID 1371879, 1377053, 1379346, 1460037, 1532814, 1549362 and 245 more].
SOS1 changes the state of HRAS [PMID 1371879, 1377053, 1379346, 1460037, 1532814, 1549362 and 261 more].
Each of BTK, PRKCB, PRKCQ controls phosphorylation of MAPK8 [PMID 7600581, 7600582, 7652575, 8805275, 8910292, 9108083 and 18 more].
Each of EPO, EPOR controls phosphorylation of CBL [PMID 7537740]; CRKL, GAB1, IRS2; MAPK14 [PMID 7592586, 7693711, 7839144, 7914033, 7997261, 8622669 and 17 more]; MAPK8 [PMID 7600581, 7600582, 7652575, 8805275, 8910292, 9108083 and 18 more]; PLCG1 [PMID 8034732]; STAT1 [PMID 8537396]; VAV2 [PMID 9620684, 11389443, 16537894].
JAK2 controls phosphorylation of CBL [PMID 7537740, 9414268, 10657627]; CRKL, GAB1; IRS2 [PMID 3301316, 7527025, 7535773, 7782332, 7876077, 8901609 and 5 more]; PLCG1 [PMID 8034732]; STAT1 [PMID 1281555, 7514165, 7537214, 7690989, 8156998, 8164674 and 158 more]; VAV2 [PMID 9620684, 11389443, 16537894].
LYN controls phosphorylation of MAPK14 [PMID 7592586, 7693711, 7839144, 7914033, 7997261, 8622669 and 17 more]; MAPK8 [PMID 7600581, 7600582, 7652575, 8805275, 8910292, 9108083 and 18 more]; PLCG1 [PMID 8034732]; STAT1 [PMID 8537396]; VAV2 [PMID 9620684, 11389443, 16537894].
PTPN6 controls phosphorylation of JAK2 [PMID 7889566, 8343951, 8943354, 14607831, 15705783].
SH2B3 controls phosphorylation of JAK2 [PMID 7889566, 8343951, 15705783].
STAT1 controls expression of BCL2L1; BCL2 [PMID 10637471].
Each of STAT5A, STAT5B controls expression of BCL2L1 [PMID 8617294, 10679091, 15498775, 23103841, 23275004]; BCL2 [PMID 8617294, 10679091].
GRB2 catalyses a step that precedes the step catalysed by PLCG1 [PMID 12640123].
1-phosphatidyl-1D-myo-inositol 3,4,5-trisphosphate is consumed under control of PLCG1.
1-phosphatidyl-1D-myo-inositol 3,4,5-trisphosphate is used to produce 1D-myo-inositol 1,4,5-trisphosphate.
PLCG1 controls production of 1D-myo-inositol 1,4,5-trisphosphate [PMID 1319997, 1708307, 2558572, 3144974, 7486687, 8050374 and 34 more].
Found in complexes with one another: GAB1, INPP5D, PIK3R1, PTPN11, SHC1 [PMID 8943348, 10871282, 11114738, 15689573].
Found in complexes with one another: GAB1, GRB2, SHC1, SOS1 [PMID 7556090, 8112292, 9489702, 9716598, 11071869, 11377828 and 7 more].
Found in complexes with one another: EPO, EPOR, JAK2, SOCS3 [PMID 9774108, 12039028, 15541651, 15561601, 15752978, 16112592].
Found in complexes with one another: EPO, EPOR, LYN.
Found in complexes with one another: EPOR, XNDC1N.
Found in complexes with one another: GRB2, TEC, VAV2.
Found in complexes with one another: INPP5D, IRS2, PIK3R1 [PMID 11897402, 17097148].
Found in complexes with one another: LYN, PLCG2 [PMID 10469124].
Found in complexes with one another: CBL, CRKL, RAPGEF1 [PMID 9546424, 11114738, 11804588].